Tropicamide
Homo sapiens, Comparative Toxicogenomics Database, MeSH D014331

Interactions in context:
- APOE gene polymorphism results in increased susceptibility to Tropicamide (PMID 8724673, 9137131)
- Tropicamide inhibits the reaction [Scopolamine Derivatives binds to CHRM2 protein] (PMID 11306684)
- Tropicamide inhibits the reaction [Scopolamine Derivatives binds to CHRM3 protein] (PMID 11306684)
- Tropicamide inhibits the reaction [N-Methylscopolamine binds to CHRM4 protein] (PMID 9846649)
- Tropicamide inhibits the reaction [N-Methylscopolamine binds to CHRM5 protein] (PMID 9846649)
- Tropicamide inhibits the reaction [[Carbachol results in increased activity of [GRM4 protein binds to KCNJ3 protein]] which results in increased import of Thallium] (PMID 18171729)
